FUT9 (Homo sapiens): relations recorded in HumanCyc
Pathway Commons derived these pairs by rule from the database's reactions. Any PMIDs belong to those reactions, and may not test the pair.

FUT9 catalyses a step that follows the step catalysed by FPGT [PMID 10386598].